# compound 29 [PMID: 17064898]
Type: synthetic organic

Targets:
mGlu1 receptor [Grm1] (allosteric modulator, negative; pKi 8.0; rat; PMID 17064898)
mGlu1 receptor [Grm1] (allosteric modulator, negative; pIC50 8.1; rat; PMID 17064898)